Organism: Homo sapiens
Source: PhosphoSitePlus disease-associated sites

Proteins with decreased modification (5):
- AKT1 (AKT serine/threonine kinase 1): T308-p decreased; PMID 17272402
- INSR (insulin receptor): Y1149-p decreased; PMID 17272402
- MAPK3 (mitogen-activated protein kinase 3): Y204-p decreased; T202-p decreased; PMID 17272402
- MAPK1 (mitogen-activated protein kinase 1): Y187-p decreased; T185-p decreased; PMID 17272402
- CRYAA (crystallin alpha A): T148-p decreased; PMID 29467334

Disease: diabetes mellitus
